Curated chemical-gene interactions, Comparative Toxicogenomics Database
Organism: Rattus norvegicus

Interactions in context:
- ABCG2 protein affects the export of the compound (PMID 15749994)
- LCT protein results in increased hydrolysis of the compound (PMID 14701853)

Compound: Glucuronides (MeSH D020719)
